Organism: Homo sapiens
EC: 2.3.1.7

Reactions catalysed
Propionyl-CoA + L-Carnitine <=> Propionylcarnitine + Coenzyme A
Acetyl-CoA + L-Carnitine <=> L-Acetylcarnitine + Coenzyme A
Acetyl-CoA + L-Carnitine => L-Acetylcarnitine + Coenzyme A
L-Acetylcarnitine + L-Carnitine => Acetyl-CoA + Coenzyme A

Function
Carnitine acetylase is specific for short chain fatty acids. Carnitine acetylase seems to affect the flux through the pyruvate dehydrogenase complex. It may be involved as well in the transport of acetyl-CoA into mitochondria.

Enzyme or complex: Carnitine O-acetyltransferase (CRAT, UniProt P43155)